PPAR signaling pathway and DEGs.Abbreviation: DEGs, differentially expressed genes
Gene expression profiling reveals candidate biomarkers and probable molecular mechanism in diabetic peripheral neuropathy. Han Zhou, et al. Diabetes Metab Syndr Obes. 2019;12:1213-1223. PMC6662509, SF3

The PPAR signaling pathway and DEGs.Abbreviation: DEGs, differentially expressed genes.

Possible Homo sapiens genes, matched automatically to the figure's text: CYP27A1, FABP1, CHPT1, CPT2, PPARD, APOA5, FABP3, SLC27A1, HMGCS1, PPARG, LPL, NR1H3, ACADM, CALD1, DBI, KLK15, PCK2, ANGPTL4, PLTP, PPARA, RXRA, RXRB, RXRG, UBC, UCP1, ME1
